A compound

Properties
- Formula: C6H5BrO2
- Exact mass: 187.9473
- Mol weight: 189.01

Reactions
- 4-Bromophenol + NADPH + Oxygen + H+ <=> this compound + NADP+ + H2O (R07075, EC 1.14.14.-)
- this compound <=> 4-Bromocatechol (R07076)

Pathways
- Metabolism of xenobiotics by cytochrome P450 (map00980)

Name of this compound: 4-Bromophenol-2,3-epoxide
KEGG compound C14845

Cross-references
- PubChem: 17395843
- ChEBI: 34390
- J-GLOBAL: J2.789.551D
